SLS1 (SGD:S000004129)
GO-CAM causal activity model. Organism: Saccharomyces cerevisiae S288C.

Annotated activities:
- SLS1 has no recorded molecular function [no data found: GO_REF:0000015]
- SLS1 acts in aerobic respiration [mutant phenotype: PMID 8917313]
- SLS1 acts in mitochondrial translation [mutant phenotype: PMID 12637560]
Other statements:
- SLS1 (located in membrane) [direct assay: PMID 8917313]
- SLS1 (located in mitochondrial inner membrane) [direct assay: PMID 8917313]
- SLS1 (located in mitochondrial nucleoid) [direct assay: PMID 15692048]
- SLS1 (located in mitochondrion) [high throughput direct assay: PMID 24769239]